LDHC: pathway-derived functional interactions
Reactome functional interaction network. Organism: Homo sapiens.

- LDHC is acted on by [expression control] CREM.
- LDHC is inhibited by (-) [inhibition] LDHA.